15-Hydroxy-11 alpha,9 alpha-(epoxymethano)prosta-5,13-dienoic Acid
Mus musculus, Comparative Toxicogenomics Database, MeSH D019796

Interactions in context:
- [15-Hydroxy-11 alpha,9 alpha-(epoxymethano)prosta-5,13-dienoic Acid binds to and results in increased activity of TBXA2R protein] which results in increased expression of CCL2 mRNA (PMID 22206755)
- [15-Hydroxy-11 alpha,9 alpha-(epoxymethano)prosta-5,13-dienoic Acid binds to and results in increased activity of TBXA2R protein] which results in increased expression of CCR2 mRNA (PMID 22206755)
- CD38 gene mutant form inhibits the reaction [FASL protein results in increased activity of 15-Hydroxy-11 alpha,9 alpha-(epoxymethano)prosta-5,13-dienoic Acid] (PMID 20200208)
- FASL protein results in increased activity of 15-Hydroxy-11 alpha,9 alpha-(epoxymethano)prosta-5,13-dienoic Acid (PMID 20200208)
- FBN1 protein affects the susceptibility to 15-Hydroxy-11 alpha,9 alpha-(epoxymethano)prosta-5,13-dienoic Acid (PMID 17641673)
- [15-Hydroxy-11 alpha,9 alpha-(epoxymethano)prosta-5,13-dienoic Acid binds to and results in increased activity of TBXA2R protein] which results in increased expression of HGF mRNA (PMID 22206755)
- [Monocrotaline co-treated with 15-Hydroxy-11 alpha,9 alpha-(epoxymethano)prosta-5,13-dienoic Acid] results in decreased expression of ICAM1 mRNA (PMID 31470032)
- [15-Hydroxy-11 alpha,9 alpha-(epoxymethano)prosta-5,13-dienoic Acid binds to and results in increased activity of TBXA2R protein] which results in increased expression of IL6 mRNA (PMID 22206755)
- [Monocrotaline co-treated with 15-Hydroxy-11 alpha,9 alpha-(epoxymethano)prosta-5,13-dienoic Acid] results in decreased expression of MMP2 mRNA (PMID 31470032)
- NOS2 protein affects the susceptibility to 15-Hydroxy-11 alpha,9 alpha-(epoxymethano)prosta-5,13-dienoic Acid (PMID 11498454)
- [Monocrotaline co-treated with 15-Hydroxy-11 alpha,9 alpha-(epoxymethano)prosta-5,13-dienoic Acid] results in decreased expression of SERPINE1 mRNA (PMID 31470032)
- [15-Hydroxy-11 alpha,9 alpha-(epoxymethano)prosta-5,13-dienoic Acid binds to and results in increased activity of TBXA2R protein] which results in increased expression of TNF mRNA (PMID 22206755)

Effects on cell and tissue processes:
- 15-Hydroxy-11 alpha,9 alpha-(epoxymethano)prosta-5,13-dienoic Acid results in increased positive regulation of artery smooth muscle contraction, in Aorta (PMID 27128347, 34271065)
- 15-Hydroxy-11 alpha,9 alpha-(epoxymethano)prosta-5,13-dienoic Acid results in increased positive regulation of artery smooth muscle contraction, in Mesenteric Artery, Superior (PMID 34271065)
- Acrolein inhibits the reaction [15-Hydroxy-11 alpha,9 alpha-(epoxymethano)prosta-5,13-dienoic Acid results in increased positive regulation of artery smooth muscle contraction], in Aorta (PMID 34271065)
- Acrolein inhibits the reaction [15-Hydroxy-11 alpha,9 alpha-(epoxymethano)prosta-5,13-dienoic Acid results in increased positive regulation of artery smooth muscle contraction], in Mesenteric Artery, Superior (PMID 34271065)
- Dietary Fats inhibits the reaction [15-Hydroxy-11 alpha,9 alpha-(epoxymethano)prosta-5,13-dienoic Acid results in increased positive regulation of artery smooth muscle contraction], in Aorta (PMID 27128347)
- 15-Hydroxy-11 alpha,9 alpha-(epoxymethano)prosta-5,13-dienoic Acid results in increased release of sequestered calcium ion into cytosol, in Heart, Myocytes, Cardiac, Cells, Cultured (PMID 23283937)
- 15-Hydroxy-11 alpha,9 alpha-(epoxymethano)prosta-5,13-dienoic Acid results in increased vasoconstriction, in Basilar Artery (PMID 16782846)
- 15-Hydroxy-11 alpha,9 alpha-(epoxymethano)prosta-5,13-dienoic Acid results in increased vasoconstriction, in Aorta, Thoracic (PMID 34327871)
- 15-Hydroxy-11 alpha,9 alpha-(epoxymethano)prosta-5,13-dienoic Acid results in increased vasoconstriction, in Mesenteric Arteries (PMID 21156825)
- 15-Hydroxy-11 alpha,9 alpha-(epoxymethano)prosta-5,13-dienoic Acid results in increased vasoconstriction, in Aorta (PMID 23194305, 23211362)
- 15-Hydroxy-11 alpha,9 alpha-(epoxymethano)prosta-5,13-dienoic Acid results in increased vasoconstriction, in Kidney, Mesenteric Arteries (PMID 24838176)
- 15-Hydroxy-11 alpha,9 alpha-(epoxymethano)prosta-5,13-dienoic Acid results in increased vasoconstriction, in Lung, Arteries (PMID 36720419)
- 1H-(1,2,4)oxadiazolo(4,3-a)quinoxalin-1-one inhibits the reaction [Telmisartan inhibits the reaction [15-Hydroxy-11 alpha,9 alpha-(epoxymethano)prosta-5,13-dienoic Acid results in increased vasoconstriction]], in Mesenteric Arteries (PMID 21156825)
- 1-nitrosocyclohexyl acetate inhibits the reaction [15-Hydroxy-11 alpha,9 alpha-(epoxymethano)prosta-5,13-dienoic Acid results in increased vasoconstriction], in Aorta (PMID 23211362)
- 2-chloro-5-nitrobenzanilide inhibits the reaction [Telmisartan inhibits the reaction [15-Hydroxy-11 alpha,9 alpha-(epoxymethano)prosta-5,13-dienoic Acid results in increased vasoconstriction]], in Mesenteric Arteries (PMID 21156825)
- Dactinomycin inhibits the reaction [Rosiglitazone inhibits the reaction [15-Hydroxy-11 alpha,9 alpha-(epoxymethano)prosta-5,13-dienoic Acid results in increased vasoconstriction]], in Mesenteric Arteries (PMID 21156825)
- Dactinomycin inhibits the reaction [Telmisartan inhibits the reaction [15-Hydroxy-11 alpha,9 alpha-(epoxymethano)prosta-5,13-dienoic Acid results in increased vasoconstriction]], in Mesenteric Arteries (PMID 21156825)
- GJA1 protein affects the reaction [Nicotine promotes the reaction [15-Hydroxy-11 alpha,9 alpha-(epoxymethano)prosta-5,13-dienoic Acid results in increased vasoconstriction]], in Lung, Arteries (PMID 36720419)
- LEP protein mutant form promotes the reaction [15-Hydroxy-11 alpha,9 alpha-(epoxymethano)prosta-5,13-dienoic Acid results in increased vasoconstriction], in Aorta, Thoracic (PMID 34327871)
- Nicotine promotes the reaction [15-Hydroxy-11 alpha,9 alpha-(epoxymethano)prosta-5,13-dienoic Acid results in increased vasoconstriction], in Lung, Arteries (PMID 36720419)
- Nitroglycerin inhibits the reaction [15-Hydroxy-11 alpha,9 alpha-(epoxymethano)prosta-5,13-dienoic Acid results in increased vasoconstriction], in Aorta (PMID 23194305)
- NOS3 promotes the reaction [Telmisartan inhibits the reaction [15-Hydroxy-11 alpha,9 alpha-(epoxymethano)prosta-5,13-dienoic Acid results in increased vasoconstriction]], in Mesenteric Arteries (PMID 21156825)
- PPARG promotes the reaction [Telmisartan inhibits the reaction [15-Hydroxy-11 alpha,9 alpha-(epoxymethano)prosta-5,13-dienoic Acid results in increased vasoconstriction]], in Mesenteric Arteries (PMID 21156825)
- Rosiglitazone inhibits the reaction [15-Hydroxy-11 alpha,9 alpha-(epoxymethano)prosta-5,13-dienoic Acid results in increased vasoconstriction], in Mesenteric Arteries (PMID 21156825)
- Telmisartan inhibits the reaction [15-Hydroxy-11 alpha,9 alpha-(epoxymethano)prosta-5,13-dienoic Acid results in increased vasoconstriction], in Mesenteric Arteries (PMID 21156825)
